Subunit: LGALS4
Organism: Homo sapiens

Complexes listed under this subunit:
LGALS4 x4 [PDB; PDB:4ym1, PDB:4ym0, PDB:5cbl, PDB:4ym3, PDB:6wab, PDB:4ym2, PDB:4ylz, PDB:5dux]